Tumor Microenvironment Features and Chemoresistance in Pancreatic Ductal Adenocarcinoma: Insights into Targeting Physicochemical Barriers and Metabolism as Therapeutic Approaches
Tumor Microenvironment Features and Chemoresistance in Pancreatic Ductal Adenocarcinoma: Insights into Targeting Physicochemical Barriers and Metabolism as Therapeutic Approaches. Tiago M. A. Carvalho, et al. Cancers (Basel). 2021 Dec;13(23):6135. PMC8657427, F2

Binding of hyaluronan to CD44 unleashes a pro-tumoral intracellular signaling. The intracellular signaling functions of hyaluronan are triggered after its binding with CD44. This interaction results in the increased expression of the multi-drug resistance protein 1 (MDR1) through STAT3 activation and in the activation of phosphatidylinositol-3-kinase (PI3K/AkT) signaling pathway, causing phosphorylation of Bad, and the subsequent downregulation of apoptosis. The hyaluronan synthesis inhibitor, 4-methylumbelliferone (4-MU), inhibits cell migration, proliferation, and invasion by blocking the interaction between hyaluronan and CD44.

Automatic matches of the figure's words to Homo sapiens gene names (unchecked): CD44, STAT3, BAD
Automatic matches of the figure's words to Mus musculus gene names (unchecked): Cd44, Stat3, Bad
